MNXR174446: brachyurin

Reaction: Collagens (MNXM499671) + H2O (WATER) = Peptides (MNXM588971)
Not balanced or not checked.
EC numbers: 3.4.21.32 (brachyurin)

The same reaction in each source database:
- ModelSEED rxn18092 (brachyurin; 3.4.21.32-RXN.c; Uca pugilator collagenolytic proteinase; crab protease I; crab protease II): H2O + Collagens = Peptides
